Target: Plasmodium falciparum lysyl-tRNA synthetase
Class: protein
Family: Aminoacyl-tRNA synthetases

Ligands:
- cladosporin (pIC50 7.4; plasmodium yoelii; Sporozoite hepatocyte invasion assay; PMID 22704625)
- cladosporin (pIC50 7.3; plasmodium falciparum 3d7; SYBR Green assay; PMID 22704625)
- cladosporin (pIC50 7.1; plasmodium falciparum d6; SYBR Green assay; PMID 22704625)
- cladosporin (pIC50 7.1; plasmodium falciparum k1; SYBR Green assay; PMID 22704625)
- cladosporin (pIC50 7.1; plasmodium falciparum nf54; SYBR Green assay; PMID 22704625)
- compound 5 [PMID: 30894487] (pEC50 6.4; plasmodium falciparum nf54; [3H]-hypoxanthine incorporation; PMID 30894487)
- compound 5 [PMID: 30894487] (pEC50 6.6; plasmodium falciparum 3d7; SYBRgreen I; PMID 30894487)
- compound 5 [PMID: 30894487] (pEC50 6.3; plasmodium falciparum k1; [3H]-hypoxanthine incorporation; PMID 30894487)
- compound 5 [PMID: 30894487] (pEC50 5.0; plasmodium falciparum nf54; Saponin-lysis Sexual Stage Assay (SaLSSA); PMID 30894487)
- compound 5 [PMID: 30894487] (pEC50 6.0; plasmodium falciparum nf54; PMID 30894487)
- compound 5 [PMID: 30894487] (pEC50 6.0; plasmodium vivax; PMID 30894487)